Pathway figure: Cartoon illustrating two independent parallel pathways in the post-mitosis G1 phase (G1-pm) in cell proliferation: MAPK and the Hippo pathways
Paper: A New View of Pathway-Driven Drug Resistance in Tumor Proliferation. Ruth Nussinov, et al. Trends Pharmacol Sci. ;38(5):427-437. PMC5403593, Fig. 3
Text mining of the figure suggests these Homo sapiens genes: MST1, EGFR, LATS1, LATS2, YAP1, ELK1

Caption: A cartoon illustrating two independent parallel pathways in the post-mitosis G1 phase (G1-pm) in cell proliferation: MAPK and the Hippo pathways. This figure depicts the new view proposed in this work. In the first pathway, EGFR signaling activates Ras which turns on the MAPK pathway. This leads to the activation of transcription factors such as Elk1 and c-Jun. In the second parallel pathway, signaling takes place through the Hippo pathway. This results in phosphorylation of YAP1 and thus its degradation. On the left hand-side oncogenic mutant B-RafV600E is targeted by drug, and thus the MAPK pathway is inhibited. Drug resistance can take place by inactivation of the Hippo pathway. The unphosphorylated YAP1 (right hand-side, bottom) binds to the transcription factor TEAD. The complex binds to the DNA leading to transcription of genes encoding proteins acting in cell growth and division at the same cell cycle stage as the MAPK pathway does. Thus, MAPK and Hippo are independent core (parallel) pathways. An alternative strategy that the cell can adopt in drug resistance is activating MEK5 to take over MEK1/2 inaction. Under physiological conditions, MEK5 is activated by an unknown cell surface receptor (depicted by a question mark here). MEK5 bypasses MEK1/2 in the same (MAPK) pathway.
